Curated chemical-gene interactions, Comparative Toxicogenomics Database
Organism: Chlorocebus

Effects on cell and tissue processes:
- the compound analog results in decreased viral genome replication, in Vero Cells (PMID 28507114)
- [the compound analog results in decreased viral process] which results in increased viral genome replication, in Vero Cells (PMID 28507114)
- the compound results in decreased viral genome replication, in Vero Cells (PMID 28507114)
- [the compound results in decreased viral process] which results in decreased viral genome replication, in Vero Cells (PMID 28507114)
- the compound analog results in decreased viral process, in Vero Cells (PMID 28507114)
- the compound results in decreased viral process, in Vero Cells (PMID 28507114)

Compound: Masoprocol (MeSH D009637)
